Schematic illustration of the proposed mechanisms for paclitaxel-induced growth inhibition in PC9 cells
Paclitaxel Impedes EGFR-mutated PC9 Cell Growth via Reactive Oxygen Species-mediated DNA Damage and EGFR/PI3K/AKT/mTOR Signaling Pathway Suppression. MD MOHIUDDIN, et al. Cancer Genomics Proteomics. 2021 Sep-Oct;18(5):645-659. PMC8441765, F8

A schematic illustration of the proposed mechanisms for paclitaxel-induced growth inhibition in PC9 cells.

Automatic matches of the figure's words to Homo sapiens gene names (unchecked): BCL2, BID, H2AX, ATR, FADD, CDC25A, CDK2, CCNE1, EGF, EGFR, MTOR
